Reaction: 6-phospho-beta-D-galactoside 6-phosphogalactohydrolase
KEGG reaction R03255

Equation
6-Phospho-beta-D-galactoside + H2O <=> Alcohol + D-Galactose 6-phosphate

Compounds
H2O (C00001, H2O)
Alcohol (C00069, HOR)
D-Galactose 6-phosphate (C01113, C6H13O9P)
6-Phospho-beta-D-galactoside (C03847, C6H12O9PR)

Substrate-product pairs
Alcohol / 6-Phospho-beta-D-galactoside (RC00529)
D-Galactose 6-phosphate / 6-Phospho-beta-D-galactoside (RC00530)

Enzymes
6-phospho-beta-galactosidase (EC 3.2.1.85)

Cross-references
RHEA: 24571
